MNXR204411: reaction in the MetaNetX namespace

Reaction: 11(Z),14(Z)-Eicosadienoic acid + CoA = (11Z,14Z)-eicosadienoyl-CoA + H2O
Mass and charge balanced.
Compounds:
- 11(Z),14(Z)-Eicosadienoic acid (MNXM1364272; chebi:194379), C20H36O2, charge 0, SMILES CCCCC/C=C/C/C=C/CCCCCCCCCC(=O)O
- CoA (MNXM727276; chebi:57287), C21H32N7O16P3S, charge -4, SMILES CC(C)(COP(=O)([O-])OP(=O)([O-])OC[C@H]1O[C@@H](N2C=NC3=C2N=CN=C3N)[C@H](O)[C@@H]1OP(=O)([O-])[O-])[C@@H](O)C(=O)NCCC(=O)NCCS
- (11Z,14Z)-eicosadienoyl-CoA (MNXM1371294; chebi:76410), C41H66N7O17P3S, charge -4, SMILES CCCCC/C=C\C/C=C\CCCCCCCCCC(=O)SCCNC(=O)CCNC(=O)[C@H](O)C(C)(C)COP(=O)([O-])OP(=O)([O-])OC[C@H]1O[C@@H](N2C=NC3=C2N=CN=C3N)[C@H](O)[C@@H]1OP(=O)([O-])[O-]
- H2O (WATER; mnx:WATER), H2O, charge 0, SMILES [H]O[H]

The same reaction in each source database:
- VMH CE4843HYDc: Water + cis,cis-11,14-eicosadienoyl-CoA => h + Coenzyme A + Cis,Cis-11,14-Eicosadienoic Acid
- VMH HMR_0430: Water + cis,cis-11,14-eicosadienoyl-CoA => h + Coenzyme A + Eicosadienoic acid
